biotin-carboxyl carrier protein assembly (PWY0-1264)

Organism: Pseudomonas aeruginosa PAO1
Source: PAMDB

Proteins
Bifunctional protein BirA (birA, PA4280); probable acyl-CoA carboxylase subunit (PA0494); Biotin carboxylase (accC, PA4848); Biotin carboxyl carrier protein of acetyl-CoA carboxylase (accB, PA4847); Acetyl-coenzyme A carboxylase carboxyl transferase subunit alpha (accA, PA3639); Acetyl-coenzyme A carboxylase carboxyl transferase subunit beta (accD, PA3112)

Metabolites
H2O; acetyl-CoA; malonyl-CoA; hydrogen+carbonate; phosphate; ADP; H+; ATP; biotin; diphosphate; AMP